Organism: Homo sapiens
Source: CollecTRI2
Regulator class: transcription cofactor
Content: signed links from curated resources and from text mining of abstracts (ExTRI2); counts in brackets are statements of an increase or a decrease

Activated targets (42):
- AKT1 (AKT serine/threonine kinase 1): ExTRI2 (2 up, 0 down); PMID 15163734, 19402044
- BAX (BCL2 associated X, apoptosis regulator): ExTRI2 (2 up, 0 down); PMID 35693733, 12507504
- BCL2 (BCL2 apoptosis regulator): ExTRI2; PMID 35693733
- CASP3 (caspase 3): ExTRI2 (3 up, 0 down); PMID 22101238, 35693733
- CCL2 (C-C motif chemokine ligand 2): ExTRI2 (2 up, 0 down); PMID 34531848, 29358188
- CCND1 (cyclin D1): ExTRI2 (2 up, 0 down); PMID 21205079, 22451658
- CDKN1B (cyclin dependent kinase inhibitor 1B): ExTRI2; PMID 14517080
- CDKN2A (cyclin dependent kinase inhibitor 2A): ExTRI2; PMID 17486078, 32068317
- CISH (cytokine inducible SH2 containing protein): ExTRI2; PMID 16306613
- CSF3R (colony stimulating factor 3 receptor): ExTRI2; PMID 10233885
- CXCL10 (C-X-C motif chemokine ligand 10): ExTRI2 (2 up, 0 down); PMID 34531848
- CXCL8 (C-X-C motif chemokine ligand 8): ExTRI2 (3 up, 0 down); PMID 16164755
- EGFR (epidermal growth factor receptor): ExTRI2; PMID 34724825
- ELANE (elastase, neutrophil expressed): ExTRI2 (2 up, 0 down); PMID 10233885
- EPHA2 (EPH receptor A2): ExTRI2; PMID 34724825
- F12 (coagulation factor XII): ExTRI2; PMID 24388213
- F3 (coagulation factor III, tissue factor): ExTRI2; PMID 36705413
- HAVCR2 (hepatitis A virus cellular receptor 2): ExTRI2; PMID 27809352
- HDAC6 (histone deacetylase 6): ExTRI2; PMID 34543359
- HYAL2 (hyaluronidase 2): ExTRI2; PMID 37334363
- IL10 (interleukin 10): ExTRI2 (5 up, 0 down); PMID 26883107
- IL23A (interleukin 23 subunit alpha): ExTRI2; PMID 34421919
- INSR (insulin receptor): ExTRI2; PMID 19402044
- IRS1 (insulin receptor substrate 1): ExTRI2; PMID 19402044
- ITGB1 (integrin subunit beta 1): ExTRI2; PMID 28965866
- KMT2E (lysine methyltransferase 2E (inactive)): ExTRI2; PMID 27111569
- KNG1 (kininogen 1): ExTRI2 (2 up, 0 down); PMID 37383840, 23402021, 34494203
- MAP3K14 (mitogen-activated protein kinase kinase kinase 14): ExTRI2; PMID 21627988
- MFN1 (mitofusin 1): ExTRI2; PMID 23692256
- MFN2 (mitofusin 2): ExTRI2; PMID 23692256
- MMP2 (matrix metallopeptidase 2): ExTRI2; PMID 21627988
- NLRP3 (NLR family pyrin domain containing 3): ExTRI2; PMID 36231090
- NOS3 (nitric oxide synthase 3): ExTRI2 (5 up, 1 down); PMID 32705193, 32046324, 33964139
- PLA2G1B (phospholipase A2 group IB): ExTRI2; PMID 35392090
- RNASEH1 (ribonuclease H1): ExTRI2; PMID 23990920
- SOCS1 (suppressor of cytokine signaling 1): ExTRI2; PMID 21263070, 16873288, 16306613
- TNF (tumor necrosis factor): ExTRI2; PMID 35693733, 2109656
- TNFAIP3 (TNF alpha induced protein 3): ExTRI2 (3 up, 0 down); PMID 27183919
- TP53 (tumor protein p53): ExTRI2 (3 up, 0 down); PMID 31293051, 34697746
- VCAM1 (vascular cell adhesion molecule 1): ExTRI2; PMID 33708767
- XDH (xanthine dehydrogenase): ExTRI2; PMID 35693733
- YME1L1 (YME1 like 1 ATPase): ExTRI2; PMID 31907391

Repressed targets (21):
- IFNB1 (interferon beta 1): ExTRI2; PMID 34543359
- MYOD1 (myogenic differentiation 1): ExTRI2; PMID 20004191
- MAPK14 (mitogen-activated protein kinase 14): ExTRI2 (1 up, 1 down); PMID 23052251, 32046324
- MOGS (mannosyl-oligosaccharide glucosidase): ExTRI2 (0 up, 3 down); PMID 29465311
- OMA1 (OMA1 zinc metallopeptidase): ExTRI2; PMID 32606429
- YBX1 (Y-box binding protein 1): ExTRI2 (0 up, 5 down); PMID 5565584, 5565571, 28107702, 25497084
- IFNG (interferon gamma): ExTRI2 (2 up, 1 down); PMID 37270925, 35693733, 17881511
- CD69 (CD69 molecule): ExTRI2; PMID 18397267
- CDKN1A (cyclin dependent kinase inhibitor 1A): ExTRI2; PMID 21205079
- BDKRB1 (bradykinin receptor B1): ExTRI2 (1 up, 1 down); PMID 24319267
- SRSF1 (serine and arginine rich splicing factor 1): ExTRI2; PMID 25216752
- OPA1 (OPA1 mitochondrial dynamin like GTPase): ExTRI2 (1 up, 1 down); PMID 38151998, 31907391, 32606429
- IL1B (interleukin 1 beta): ExTRI2 (1 up, 2 down); PMID 37270925, 34421919
- PDCD1 (programmed cell death 1): ExTRI2 (1 up, 1 down); PMID 21263070
- C1QA (complement C1q A chain): ExTRI2; PMID 32760394
- L1CAM (L1 cell adhesion molecule): ExTRI2; PMID 28428626, 5565550
- RIGI (RNA sensor RIG-I): ExTRI2; PMID 19164550
- IL6 (interleukin 6): ExTRI2 (2 up, 3 down); PMID 28549777, 35693733, 37270925
- IL12B (interleukin 12B): ExTRI2 (1 up, 4 down); PMID 21263070, 16177118, 17881511
- MMP14 (matrix metallopeptidase 14): ExTRI2 (2 up, 1 down); PMID 21627988
- LMNA (lamin A/C): ExTRI2; PMID 26115946

Targets with no sign in the literature, given a positive sign by the database's default rules (14):
- AVPR2 (arginine vasopressin receptor 2): ExTRI2; PMID 18358546
- CKS1B (CDC28 protein kinase regulatory subunit 1B): ExTRI2; PMID 32760394
- CTNNB1 (catenin beta 1): ExTRI2; PMID 28428626, 5565550
- DLAT (dihydrolipoamide S-acetyltransferase): ExTRI2; PMID 26753982
- HAS2 (hyaluronan synthase 2): ExTRI2; PMID 34136383
- KRT1 (keratin 1): ExTRI2; PMID 23402021
- LLGL2 (LLGL scribble cell polarity complex component 2): ExTRI2; PMID 17682048
- PDCD4 (programmed cell death 4): ExTRI2; PMID 34136383
- PDP1 (pyruvate dehydrogenase phosphatase catalytic subunit 1): ExTRI2; PMID 26753982
- PLAUR (plasminogen activator, urokinase receptor): ExTRI2; PMID 23402021
- PRKCZ (protein kinase C zeta): ExTRI2; PMID 23924515
- RECQL4 (RecQ like helicase 4): ExTRI2; PMID 24746816
- SOCS3 (suppressor of cytokine signaling 3): ExTRI2; PMID 16873288, 16306613
- ULK1 (unc-51 like autophagy activating kinase 1): ExTRI2; PMID 26001217, 25909887, 27314077

Regulator: C1QBP (complement C1q binding protein)
